Caption: The model indicates that the cold stress-induced increase in ET level activates the ET signaling pathway and upregulates VaERF057 expression, resulting in transcriptional activation of stress-inducible genes and in enhanced cold tolerance of grapevine.
Paper: Ethylene positively regulates cold tolerance in grapevine by modulating the expression of ETHYLENE RESPONSE FACTOR 057. Xiaoming Sun, et al. Sci Rep. 2016;6:24066. PMC4819186, F8
Pathway figure: Ethylene positively regulates cold tolerance in grapevine by modulating the expression of ETHYLENE RESPONSE FACTOR 057
